Disease: Plasminogen deficiency
KEGG disease H01206
Category: Hematologic disease

Plasminogen deficiency is characterized by decreased serum plasminogen activity. Two forms of the disorder are distinguished. Type 1, also called hypoplasminogenemia, is associated with pseudomembrane disease. Ligneous conjunctivitis is the most common of the clinical syndromes associated with plasminogen deficiency, although numerous other organs have been reported to be affected. Type 2, also known as dysplasminogenemia, is characterized by normal, or slightly reduced antigen levels, and absence of clinical manifestations.

## Genes
  PLG (plasminogen)

## Pathways
  Complement and coagulation cascades (hsa04610)

## Networks
  Coagulation cascade (nt06514)

## Drugs
  Plasminogen

## Subgroups
  Ligneous conjunctivitis
  Dysplasminogenemia

## Classification
  Human diseases in ICD-11 classification > 03 Diseases of the blood or blood-forming organs > Coagulation defects, purpura or other haemorrhagic or related conditions > Fibrinolytic defects > 3B50  Inherited fibrinolytic defects
  Pathway-based classification of diseases > Immune system > nt06514  Coagulation cascade

## Cross-references
  ICD-11: 3B50.Y
  MeSH: C566897
  OMIM: 217090

## References
  Mehta R and Shapiro AD. Plasminogen deficiency. Haemophilia 14:1261-8 (2008) doi:10.1111/j.1365-2516.2008.01825.x
  Schuster V et al. Plasminogen deficiency. J Thromb Haemost 5:2315-22 (2007) doi:10.1111/j.1538-7836.2007.02776.x
